Left side:
- L-arginine [L-argininium(1+)]: CHEBI:32682; formula C6H15N4O2, charge 1; SMILES NC(=[NH2+])NCCC[C@H]([NH3+])C(=O)[O-]
- NADPH [NADPH(4−)]: CHEBI:57783; formula C21H26N7O17P3, charge -4; SMILES NC(=O)C1=CN([C@@H]2O[C@H](COP(=O)([O-])OP(=O)([O-])OC[C@H]3O[C@@H](n4cnc5c(N)ncnc54)[C@H](OP(=O)([O-])[O-])[C@@H]3O)[C@@H](O)[C@H]2O)C=CC1
- O2 [dioxygen]: CHEBI:15379; formula O2, charge 0; SMILES O=O
- H(+) [hydron]: CHEBI:15378; formula H, charge 1; SMILES [H+]
Right side:
- N(omega)-hydroxy-L-arginine [N5-[(hydroxyamino)(imino)methyl]-L-ornithinium(1+)]: CHEBI:60107; formula C6H15N4O3, charge 1; SMILES [NH2+]=C(NO)NCCC[C@H]([NH3+])C(=O)[O-]
- NADP(+) [NADP(3−)]: CHEBI:58349; formula C21H25N7O17P3, charge -3; SMILES NC(=O)c1ccc[n+]([C@@H]2O[C@H](COP(=O)([O-])OP(=O)([O-])OC[C@H]3O[C@@H](n4cnc5c(N)ncnc54)[C@H](OP(=O)([O-])[O-])[C@@H]3O)[C@@H](O)[C@H]2O)c1
- H2O [water]: CHEBI:15377; formula H2O, charge 0; SMILES O
Reaction SMILES (left to right): NC(=[NH2+])NCCC[C@H]([NH3+])C(=O)[O-].NC(=O)C1=CN([C@@H]2O[C@H](COP(=O)([O-])OP(=O)([O-])OC[C@H]3O[C@@H](N4C=NC5=C4N=CN=C5N)[C@H](OP(=O)([O-])[O-])[C@@H]3O)[C@@H](O)[C@H]2O)C=CC1.O=O.[H+]>>[NH2+]=C(NO)NCCC[C@H]([NH3+])C(=O)[O-].NC(=O)C1=CC=C[N+]([C@@H]2O[C@H](COP(=O)([O-])OP(=O)([O-])OC[C@H]3O[C@@H](N4C=NC5=C4N=CN=C5N)[C@H](OP(=O)([O-])[O-])[C@@H]3O)[C@@H](O)[C@H]2O)=C1.[H]O[H]
Status: approved, chemically balanced.

Literature: PMID:7539994, PMID:19230661

These participants make up RHEA:24660: L-arginine + NADPH + O2 + H(+) = N(omega)-hydroxy-L-arginine + NADP(+) + H2O
Cross-references: MetaCyc RXN-13564; KEGG R00558
Comment: RHEA:24660 part of RHEA:19897. RHEA:24660 part of RHEA:67148.
